mRNA Vaccines
organism not stated, Comparative Toxicogenomics Database, MeSH D000087503

Effects on cell and tissue processes:
- [mRNA Vaccines results in increased positive regulation of exosomal secretion] which results in increased cell-cell signaling via exosome, in Immune System (PMID 35436552)
- [mRNA Vaccines results in increased positive regulation of exosomal secretion] which results in increased miRNA transport, in Immune System (PMID 35436552)
- mRNA Vaccines results in increased negative regulation of type I interferon-mediated signaling pathway, in Immune System (PMID 35436552)
- mRNA Vaccines results in increased positive regulation of exosomal secretion, in Immune System (PMID 35436552)
- mRNA Vaccines results in increased viral gene expression, in Leukocytes (PMID 35436552)
- [mRNA Vaccines results in increased viral gene expression] which results in increased chemical synthesis of Antigens, Viral, in Leukocytes (PMID 35436552)
